Pathway figure: A3 activation of BER and MMR
Paper: APOBEC3 enzymes mediate efficacy of cisplatin and are epistatic with base excision repair and mismatch repair in platinum response. Kayla L Conner, et al. NAR Cancer. 2020 Dec;2(4):zcaa033. PMC7646253, F5
Text mining of the figure suggests these Homo sapiens genes: GC, UNG, FEN1

Caption: Model of A3 activation of BER and MMR. Our data are consistent with A3 family members deaminating the extrahelical cytosine at cisplatin and carboplatin ICLs. The subsequent uracil induced by the A3s activates the BER pathway, specifically via UNG recruitment followed by APE1 incision at the abasic site. Polβ synthesizes DNA downstream of the ICL and preferentially misincorporates nucleotides, which leads to recruitment of the MMR proteins. The subsequent futile cycle of processing the flanking DNA at the ICLs results in blocking productive ICL DNA repair and leads to enhanced sensitivity to cisplatin and carboplatin.
